Pathway figure: Think Beyond Particle Cytotoxicity: When Self-Cellular Components Released After Immunogenic Cell Death Explain Chronic Disease Development
Paper: Think Beyond Particle Cytotoxicity: When Self-Cellular Components Released After Immunogenic Cell Death Explain Chronic Disease Development. Riccardo Leinardi, et al. Front Toxicol. 2022;4:887228. PMC9284505, F1
Candidate Mus musculus genes, from OCR of the figure and alias matching: Mp, Cxcl10, Cxcl1

Caption: Proposed scenario in silica-induced lung acute inflammation. The classical mechanism explaining particle-induced inflammation is based on the recognition of silica particles by PRR receptors (SR) expressed on the surface of naïve alveolar macrophages. This sensing activates the transcription factors NF-kB and AP-1, which induce the expression, production, and release of several proinflammatory cytokines and chemokines (IL-1, IL-6, IL-8, IL-18, TNF-α, CXCL1, CXCL10). These molecules orchestrate a proinflammatory environment, characterized by the influx of additional immune cells. Immunogenic cell death (ICD) also participates in the development of inflammation, and represents an additional pathway characterized by silica engulfment, ROS generation, lysosome destabilization, and macrophage hyper-activation. This process results in the continuous release of self-DAMPs (mature IL-1, alarmins, DNA) and contributes to the inflammatory response to silica. Besides necrotic ICD, silica also induces apoptosis. This cell death modality progresses to proinflammatory secondary necrosis if apoptotic macrophages are not efficiently removed by phagocytic cells during efferocytosis, which can be impaired by silica particles.
